TFIP11: pathway-derived functional interactions
Reactome functional interaction network. Organism: Homo sapiens.

TFIP11 is acted on by [catalysis, same complex, shared input] AQR, BCAS2, BUD31, CDC40, CDC5L, CHERP, CRNKL1, CTNNBL1, CWC15, DDX46, DHX15, EFTUD2, HSPA8, ISY1, PHF5A, PLRG1, PPIE, PPIL1, PQBP1, PRCC, PRPF19, PRPF8, PUF60, RBM17, RBM22, SMNDC1, SNRNP200, SNRNP40, SNRPA1, SNRPB, SNRPB2, SNRPD1, SNRPD2, SNRPD3, SNRPE, SNRPF, SNRPG, SNRPN, SNW1, SYF2, U2SURP, WBP11, XAB2, ZNF830.
TFIP11 is acted on by [catalysis, shared input] ACIN1, ALYREF, C9ORF78, CACTIN, CASC3, CCDC12, CWC22, DDX41, DDX5, DHX8, EIF4A3, FAM32A, FAM50A, FUS, GTF2F1, GTF2F2, HNRNPA1, HNRNPA2B1, HNRNPA3, HNRNPC, HNRNPD, HNRNPF, HNRNPH1, HNRNPH2, HNRNPK, HNRNPL, HNRNPM, HNRNPR, HNRNPU, LENG1, MAGOH, MAGOHB, NCBP1, NCBP2, NKAP, PCBP1, PCBP2, PNN, POLR2A, POLR2B, POLR2C, POLR2D, POLR2E, POLR2F, POLR2G, POLR2H, POLR2I, POLR2J, POLR2K, POLR2L, PPIG, PPIL3, PPWD1, PRKRIP1, PTBP1, RBM10, RBM8A, RBMX, RNPS1, SAP18, SDE2, SLU7, SRRM1, SRRM2, SRRT, SRSF1, SRSF10, SRSF11, SRSF12, SRSF2, SRSF3, SRSF4, SRSF5, SRSF6, SRSF7, SRSF8, SRSF9, STEEP1, TRA2B, UPF3B, YBX1.
TFIP11 is functionally linked, without direction, to [same complex, shared input] CWF19L2, GCFC2.